2 reactions in ModelSEED biochemistry, ordered through shared intermediates.

1. rxn26531 | RXN1G-0.c | Mycothiol + mBBr <=> H+ + HBr + MSmB
2. rxn26582 | RXN1G-186.c | H2O + MSmB <=> H+ + 1-O-(2-Amino-2-deoxy-alpha-D-glucopyranosyl)-1D-myo-inositol + AcCySR | EC 3.5.1.115

The MetaCyc pathway above is mycothiol-mediated detoxification.
Classes: Detoxification